2-deoxy-D-glucose 6-phosphate degradation (MetaCyc pathway; reactions matched in BKMS-react)

- glucokinase (EC 2.7.1.2) [Saccharomyces cerevisiae S288C EMI2, GLK1; Escherichia coli K-12 glk; Bacillus subtilis subsp. subtilis str. 168 glcK]; acid phosphatase (EC 3.1.3.2) [Homo sapiens ACP7, ACP5, ACP1, ACP2, ACP3; Mus musculus Acp7, Acp5, Acp1, Acp2, Acp3; Saccharomyces cerevisiae S288C PHO3, PHO5, PHO11, PHO12, DIA3, LTP1; Escherichia coli K-12 aphA; Arabidopsis thaliana PAP10, PAP11, PAP12, PAP13, PAP15, PAP17, PAP18, PAP19, PAP20, PAP21, PAP22, PAP23]; sugar-phosphatase (EC 3.1.3.23) [Escherichia coli K-12 hxpA, hxpB, ybiV, yidA, yigL; Bacillus subtilis subsp. subtilis str. 168 araL]; 2-deoxyglucose-6-phosphatase (EC 3.1.3.68) [Saccharomyces cerevisiae S288C DOG1, DOG2; Escherichia coli K-12 hxpB; Arabidopsis thaliana SGPP]; glucose-6-phosphatase (EC 3.1.3.9) [Homo sapiens G6PC1, G6PC2, G6PC3; Mus musculus G6pc1, G6pc2, G6pc3]; hexokinase (EC 2.7.1.1) [Homo sapiens HKDC1, HK1, HK2, HK3, GCK; Mus musculus Hkdc1, Hk1, Hk2, Hk3, Gck; Saccharomyces cerevisiae S288C HXK1, HXK2; Arabidopsis thaliana HXK1, HXK2, HXK3, At3g20040, At1g47840, At4g37840]: 2-deoxy-D-glucose 6-phosphate + H2O = 2-deoxy-D-glucose + phosphate
   note: natural substrates
   ids: KEGG R02587; MetaCyc 3.1.3.68-RXN; SABIO-RK 2493,9959; BRENDA BR2609
- glucose oxidase (EC 1.1.3.4); hexose oxidase (EC 1.1.3.5): 2-deoxy-D-glucose + O2 = 2-deoxy-D-glucono-1,5-lactone + H2O2
   note: natural substrates
   ids: MetaCyc RXN-18514; SABIO-RK 11799; BRENDA BS188839
- no enzyme assigned: 2-deoxy-D-glucono-1,5-lactone + H2O = 2-deoxy-D-gluconate + H+
   note: natural substrates
   ids: MetaCyc RXN-18513
- 2-deoxy-D-gluconate 3-dehydrogenase (EC 1.1.1.125): 2-deoxy-D-gluconate + NAD+ = 3-dehydro-2-deoxy-D-gluconate + NADH + H+
   note: natural substrates
   ids: KEGG R04049; MetaCyc KDUD-RXN; BRENDA BR29191
Gene names in square brackets are Swiss-Prot proteins with that EC number.